Data on one enzyme class from the literature (BRENDA) (part 1 of 4)
Reaction: methane + quinol + O2 = methanol + quinone + H2O
Reaction and mechanism in Methylococcus capsulatus: methane + quinol + O2 = methanol + quinone + H2O (mechanism of pMMO) [Zahn 1996]; methane + quinol + O2 = methanol + quinone + H2O (putative mechanism for the reaction of the mononuclear site with methane, structure modeling, overview) [Cao 2018]; methane + quinol + O2 = methanol + quinone + H2O (reaction mechanism of enzyme pMMO, via O2 activation intermediates, detailed overview) [Ross 2017]
Natural substrates and products in Methylococcus capsulatus: methane + duroquinol + O2 -> methanol + duroquinone + H2O [Murrell 2000]; methane + reduced acceptor + H* + O2 -> methanol + acceptor + H2O [Murrell 2000, Kitmitto 2005, Vasilev 2006, Lieberman 2006, Choi 2005, Culpepper 2012a]; unlike the sMMO, the pMMO enzyme has relatively narrow substrate specificity, oxidising alkanes and alkenes of up to five carbons but not aromatic compounds [Murrell 2000]; methane + quinol + O2 -> methanol + quinone + H2O [Culpepper 2014a, Sirajuddin 2014, Ross 2017, Larsen 2016, Blanchette 2016, Zhang 2017b]; methane + quinol + O2 -> methanol + quinone + H2O (Methylococcus capsulatus (Bath) is a methanotroph that possesses both a membrane-embedded (pMMO) and a soluble methane monooxygenase (sMMO). Major changes takes place in the respiratory chain between pMMO- and sMMO-producing cells. Quinones are predominantly used as the electron donors for methane oxidation by pMMO. During production of particulate methane monooxygenase, the majority of quinones are directed to methane oxidation) [Larsen 2016]
Substrates and products in Methylococcus capsulatus: methane + reduced acceptor + H* + O2 -> methanol + acceptor + H2O [Zahn 1996, Balasubramanian 2007, Chan 2008, Yu 2007, Ng 2008, Martinho 2007, Zhang 2009, Rosenzweig 2008, Gvozdev 2008, Himes 2009, Anthony 2008, Ross 2017]; propene + reduced acceptor + H+ + O2 -> 1,2-epoxypropane + acceptor + H2O (enzyme form sMMO) [Zahn 1996]; propylene + duroquinol + O2 -> propylene oxide + reduced duroquinol + H2O [Basu 2003]; Mn2+ + H2O2 -> ? [Choi 2003, Vasilev 2006, Choi 2005, Zhang 2009, Gvozdev 2008, Shiemke 1995, Culpepper 2012a]; propene + reduced acceptor + H+ + O2 -> 1,2-epoxypropane + acceptor + H2O [Kitmitto 2005, Ng 2008]; propylene + duroquinol + O2 -> propylene epoxide + duroquinone + H2O [Kitmitto 2005]; methane + duroquinol + O2 -> methanol + duroquinone + H2O [Choi 2005, Smith 2011a, Sirajuddin 2014]; 2 1-butene + 2 reduced acceptor + 2 H+ + 2 O2 -> 3-buten-2-ol + 1,2-epoxybutane + 2 acceptor + 2 H2O [Chan 2008]; 2 butane + 2 reduced acceptor + 2 H+ + 2 O2 -> 1-butanol + 2-butanol + 2 acceptor + 2 H2O [Chan 2008]; 2 pentane + 2 reduced acceptor + 2 H+ + 2 O2 -> 1-pentanol + 2-pentanol + 2 acceptor + 2 H2O [Chan 2008]; 2 propane + 2 reduced acceptor + 2 H+ + 2 O2 -> 1-propanol + 2-propanol + 2 acceptor + 2 H2O [Chan 2008]; 3 cis-2-butene + reduced acceptor + H+ + O2 -> meso-2,3-dimethyloxirane + acceptor + H2O [Chan 2008]; 3,3,3-trifluoropropene + reduced acceptor + H+ + O2 -> 3,3,3-trifluoro-1,2-epoxypropane + acceptor + H2O [Chan 2008]; trans-2-butene + reduced acceptor + H+ + O2 -> 2,3-dimethyloxirane + acceptor + H2O [Chan 2008]; 1,1,1-trifluoropropane + reduced acceptor + H+ + O2 -> (2R)-1,1,1-trifluoropropan-2-ol + (2S)-1,1,1-trifluoropropan-2-ol + acceptor + H2O (product: the S stereoisomer is the dominant product) [Ng 2008]; 1-butene + reduced acceptor + H+ + O2 -> 1,2-epoxybutane + acceptor + H2O [Ng 2008]; 3,3,3-trifluoroprop-1-ene + reduced acceptor + H+ + O2 -> (2S)-2-(trifluoromethyl)oxirane + (2R)-2-(trifluoromethyl)oxirane + acceptor + H2O (product: the S stereoisomer is the dominant product) [Ng 2008]; cis-but-2-ene + reduced acceptor + H+ + O2 -> cis-2,3-dimethyloxirane + acceptor + H2O [Ng 2008]; trans-but-2-ene + reduced acceptor + H+ + O2 -> (2R,3R)-trans-2,3-dimethyloxirane + (2S,3S)-trans-2,3-dimethyloxirane + acceptor + H2O (product: the S,S stereoisomer is the dominant product) [Ng 2008]; pMMO cannot oxidize naphthalene [Zhang 2009]; pMMO has narrower substrate specificity but higher activity with smaller hydrocarbons like methane, ethane, and propene compared to sMMO [Zhang 2009]
Substrates and products in Methylococcus capsulatus: quinols are effective reductants for the detergent-solubilized enzyme, whereas NADH is ineffective [Shiemke 1995]; propylene + 2,3-dimethylquinol + O2 -> propylene oxide + 2,3-dimethylquinone + H2O [Shiemke 1995]; propylene + coenzyme Q0 + O2 -> propylene oxide + reduced coenzyme Q0 + H2O [Shiemke 1995]; propylene + decyl-plastoquinol + O2 -> propylene oxide + decyl-plastoquinone + H2O (higher activity compared to duroquinol) [Shiemke 1995]; propylene + decylubiquinol + O2 -> propylene oxide + decylubiquinone + H2O [Shiemke 1995]; propylene + duroquinol + O2 -> propylene oxide + duroquinone + H2O [Shiemke 1995, Chan 2011, Smith 2011a, Chen 2012]; propylene + menaquinol + O2 -> propylene oxide + menaquinone + H2O [Shiemke 1995]; propylene + trimethylquinol + O2 -> propylene oxide + trimethylquinone + H2O [Shiemke 1995]; n-butane + reduced acceptor + O2 -> 2-butanol + acceptor + H2O [Culpepper 2012a]; n-pentane + reduced acceptor + O2 -> 2-pentanol + acceptor + H2O [Culpepper 2012a]; membrane-bound pMMO can efficiently oxidize straight-chain hydrocarbons from C1 to C5 with high regiospecificity and unusual stereoselectivity. Acetylene is a suicide substrate/inhibitor, the enzyme oxidizes acetylene to the ketene (C2H2O) intermediate, which then forms an acetylation adduct with the transmembrane PmoC subunit, there is a thermodynamic driving force for a ketene formed at the catalytic site to find its way to the water-exposed domain of subunit PmoB for acetylation, residue K196 of subunit PmoC that is acetylated, overview [Pham 2015]; methane + NADH + O2 -> methanol + NAD+ + H2O [Sirajuddin 2014]; methane oxidation activity of apo membrane-bound Methylococcus capsulatus (Bath) pMMO after metal loading using two copper reconstitution methods, overview [Sirajuddin 2014]; methane + succinate + O2 -> methanol + fumarate + H2O (membrane-bound enzyme only) [Ross 2017]; activity assays on membrane-bound pMMO routinely utilize NADH, succinate, or duroquinol as reductant, while only duroquinol and to a lesser extent, other quinols, are effective for solubilized and purified samples [Ross 2017]; methane + quinol + O2 -> methanol + quinone + H2O (enzyme pMMO activity is dependent on oxygen concentrations) [Blanchette 2016]
Cofactors in Methylococcus capsulatus: NADH [Zahn 1996, Nguyen 1998, Vasilev 2006, Lieberman 2006, Choi 2005, Balasubramanian 2007, Ng 2008, Martinho 2007, Rosenzweig 2008, Himes 2009, Culpepper 2012a, Chen 2012]; duroquinol as artificial reductant [Choi 2005]; NADPH [Balasubramanian 2007, Ng 2008, Martinho 2007, Rosenzweig 2008, Himes 2009, Culpepper 2012a]; the pMMO electron donor is generally thought to be ubiquinol generated by a type 2 NADH:quinone oxidoreductase. The addition of cytochrome could facilitate electron transfer without the requirement for NADH [Culpepper 2014a]; quinol (the cofactor receives electrons from NADH) [Culpepper 2014a]; duroquinol (NADH passes electron to duroquinol) [Sirajuddin 2014]; quinol [Ross 2017, Blanchette 2016, Zhang 2017b]; quinol (quinone is predominantly used by pMMO in order to sustain its activity) [Larsen 2016]
Metals and ions in Methylococcus capsulatus: Cu2+ (the active enzyme contains approximately 15 copper atoms per mol) [Murrell 2000]; Fe2+ (the active enzyme contains 2 iron atoms per mol) [Murrell 2000]; Cu2+ (14.5 atoms per molecule of enzyme pMMO, type II copper centre) [Zahn 1996]; Iron (2.5 atoms per enzyme molecule of pMMO) [Zahn 1996]; Mn2+ (pMMO, low content) [Zahn 1996]; Mo2+ (pMMO, low content) [Zahn 1996]; copper-induced iron-uptake [Zahn 1996]; Zn2+ (pMMO) [Zahn 1996]; Cu+ (pMMO, requirement for, contains 12-15 Cu+ ions per molecule of enzyme) [Nguyen 1998]; copper (the purified methane-oxidizing complex contains two copper atoms and one non-heme iron atom per mol of enzyme. The copper ion interacts with three or four nitrogenic ligands, EPR-active copper) [Basu 2003]; Fe3+ (presence of an octahedral environment that may well be exchange-coupled to another paramagnetic species) [Basu 2003]; Iron (the purified methane-oxidizing complex contains two copper atoms and one non-heme iron atom per mol of enzyme, contains EPR-silent iron) [Basu 2003]; copper (regulates the metabolic switch between the methane monooxygenase and the methane monooxygenase-NADH:quinone oxidoreductase complex, also regulates the level of expression of the pMMO and the development of internal membranes) [Choi 2003]; copper (contains both mononuclear copper and a copper-containing cluster. Each 200000 Da pMMO complex contains 4.8 copper ions. The purified particulate methane monooxygenase is a mixture of Cu(I) and Cu(II) oxidation states) [Lieberman 2003]; Iron (each 200000 Da pMMO complex contains 1.5 iron ions) [Lieberman 2003]; copper (required, activates) [Kitmitto 2005]; Co2+ (the enzyme contains three Co2+ ions per enzyme molecule) [Vasilev 2006]; Fe2+ (the enzyme contains one Fe2+ ion per enzyme molecule) [Vasilev 2006]; Cu2+ (the enzyme contains a mononuclear copper center and a dinuclear copper center, Cu-Cu interaction occurs in all redox forms of the enzyme, usage of mixed-valent dinuclear Cu model compounds, [tris{(N'-tert-butylureaylato)-N-ethyl}aminatocopper(II)]2BF4, and [N-tert-butylurealylato-{2-(dimethylamino)ethyl}aminatocopper(II)]2BF4, which are blue, and purple samples of [Cu2(m-xylylenediaminebis(Kemps triacid imide))(my-OTf)(THF)2], and [Cu2(m-xylylenediaminebis(Kemps triacid imide))(my-O2CCF3)(THF)2], EXAFS and Fourier transformation analysis, detailed interaction analysis, overview) [Lieberman 2006]; analysis of the oxidation states and coordination environments of the pMMO metal centers, overview [Lieberman 2006]
Metals and ions in Methylococcus capsulatus: Zn2+ (the enzyme contains a nonphysiological mononuclear zinc center) [Lieberman 2006]; Cu2+ (stimulation by methanobactin-Cu2+ complex, no activation in absence of methanobactin) [Choi 2005]; Cu2+ (contains a mononuclear and a dinculear Cu2+ center in the soluble domain of the 47 kDa subunit) [Balasubramanian 2007]; Zn2+ is not associated with purified pMMO [Balasubramanian 2007]; Cu2+ (multicopper enzyme, contains 3 Cu2+ ions per trimer, contains 13.6 copper atoms per protein complex) [Chan 2008]; Zn2+ (contains one Zn2+ ion in the transmembrane domain) [Chan 2008]; Cu+ (the C-terminal domain of PmoB in pMMO is a reservoir for Cu(I) with properties similar to those of the E-cluster copper ions in the intact holoenzyme) [Yu 2007]; Fe3+ (contains a diiron(III) center) [Martinho 2007]; Cu2+ (Cu2+ is involved in the active site of pMMOH) [Tumanova 2008]; Fe (pMMOH bears a binuclear iron valence site [Fe(III)-Fe(IV)]) [Tumanova 2008]; Cu2+ (required for activity) [Zhang 2009]; Cu2+ (pMH contains 2-4 atoms of copper per a minimum molecular weight of 99 kDa) [Gvozdev 2008]; Iron (pMH contains 1 or 2 atoms of nonheme iron) [Gvozdev 2008]; Cu2+ (the enzyme is stimulated by exogenous copper (348% activity at 0.4 mM)) [Shiemke 1995]; Cu2+ (multi-copper enzyme with 14.1 copper atoms per protein, highest specific activity is observed wit 0.04 mM Cu2+ in the growth medium) [Chan 2011]; Cu2+ (pMMO contains a dicopper center and a mononuclear copper center, As-isolated enzyme conatins 10.2 Cu2+ equivalents per 100 kDa pMMO) [Smith 2011a]; Fe2+ (As-isolated enzyme conatins 1.31 Fe2+ equivalents per 100 kDa pMMO) [Smith 2011a]; copper (contains 20.8 copper ions per 100 kDa protomer) [Culpepper 2012a]; Zinc (contains zinc) [Culpepper 2012a]; copper (the enzyme contains a dicopper center) [Culpepper 2012b]; copper (the enzyme contains 13 copper ions) [Chen 2012]; Cu2+ (absolutely required, quantum refinement does not support dinuclear copper sites in crystal structures of particulate methane monooxygenase, copper content and binding structure analysis, crystal structures analysis from PDB IDs 3RGB and 3RFR, and modeling, QM-refined structures, detailed overview. Putative mechanism for the reaction of the mononuclear site with methane) [Cao 2018]; Zn2+ (one Zn2+ ion is bound per enzyme molecule) [Cao 2018]; Cu2+ (the enzyme complex contains multiple copper ions, 12-15 copper ions per protein monomer) [Pham 2015]; Cu2+ (an integral membrane metalloenzyme, the enzyme has a dicopper active site, structures of the dicopper site of enzyme pMMO, overview. Possible peroxo state of the dicopper site of pMMO from combined quantum mechanics and molecular mechanics calculations. The pMMO active site is considered to contain two Cu ions with a Cu-Cu distance of about 2.58 A within the pmoB subunit. One copper is coordinated by two histidine imidazoles, and another is chelated by a histidine imidazole and primary amine of an N-terminal histidine. The QM region contains the two Cu ions, His33, His137, His139, Tyr374, and Glu35 for the resting state, and, in addition, two oxygen atoms for the peroxo state) [Itoyama 2016]
Metals and ions in Methylococcus capsulatus: Cu2+ (the dicopper site is located at the N-terminus of the pmoB subunit, and conserved residues His33, His137, and His139 coordinate the copper ions. Copper center modeling: the first site is modeled as a single copper ion coordinated by residues His48 and His72 and is not present in other pMMOs. The second site, located near the membrane interface, is coordinated by residues His33, His137, and His139 and is highly conserved among pMMOs and related enzymes. The EPR measurements indicate that the dicopper site in pMMO contains one Cu(I) ion and one Cu(II) ion, proposed as a valence-localized mixed-valence Cu(I)Cu(II) pair, and that the monocopper site is present as Cu(I). The 1H ENDOR measurements show that the Cu(II) is not coordinated by a HxO ligand, so the two ions of the Cu(I)Cu(II) pair cannot be bridged by a hydroxo group in the as-isolated samples. The measurements do not rule out an oxo bridge) [Culpepper 2014b]; Cu2+ (required, preferred metal ion) [Sirajuddin 2014]; metal content of Methylococcus capsulatus (Bath) crude membranes before (as-isolated) and after (apo) cyanide treatment, and of apo-membranes after zinc and zinc/copper loading, overview. When zinc is loaded first, copper can replace one zinc site, which is likely the more accessible pmoC site. The activity of the zinc- and copper-loaded membrane-bound pMMO is 11-18% of the copper-reconstituted membrane-bound pMMO activity. This activity is lower than the 40-60% observed for copper- and zinc-loaded pMMO, even though the metal stoichiometries are similar, which is consistent with zinc occupying the active site when loaded first [Sirajuddin 2014]; Zn2+ (can replace Cu2+, enzyme-bound, structure analysis, overview. Zinc binding at the pmoC site in the zinc-soaked structure stabilizes pmoC residues 200-210) [Sirajuddin 2014]; copper (the enzyme uses copper to oxidize methane. Activity of metal-depleted, membrane-bound enzyme can be restored by copper and not by iron) [Ross 2017]; Cu2+ (required for activity, enzyme pMMO has a copper active site. Subdomain with a Cu-Cu distance of about 2.5 A, ligated by the N-terminal amino group and side chain of His33 (Cu1) as well as His137 and His139 (Cu2), and a zinc ion in PmoC about 20 A away from the PmoB dicopper site and attributed to the crystallization solution) [Ross 2017]; Zn2+ (binds in the copper active site) [Ross 2017]; Cu2+ (two metal sites: a dicopper centre coordinated by histidine residues in subunit-B and a variable-metal site coordinated by carboxylate and histidine residues from subunit-C. A metal centre in subunit-C, and not subunit-B, is essential for copper-containing membrane monooxygenase activity) [Liew 2014]
Metals and ions in Methylococcus capsulatus: Cu2+ (required for activity, each of pmoA, pmoB, and pmoC houses a dicopper center) [Zhang 2017b]; the pMMO active site might possess a di-iron center located at the transmembrane zinc/copper site [Zhang 2017b]; Zn2+ (enzyme-bound) [Zhang 2017b]
Activators (+) in Methylococcus capsulatus: Cu2+ (pMMO, optimal at 0.3 mM) [Zahn 1996]; Fe3+ (pMMO, optimal at 5.0 mM) [Zahn 1996]; methanobactin-Cu2+ complex (stimulation by methanobactin-Cu2+ complex, no activation in absence of copper, methanobactin is isolated from Methylosinus trichosporium strain OB3b) [Choi 2005]; pMMO with the full complement of copper ions does not require methanobactin for activity [Chan 2008]; the active center of pMH is located in the beta-subunit [Gvozdev 2008]; lauryl maltoside (the stimulatory effect of lauryl maltoside is responsible for the initial increase in duroquinol-dependent activity of the pellet, but no activity with NADH is observed after this solubilization) [Shiemke 1995]; no pMMO acivity is observed in the detergent-solubilized fraction in the presence of dithionite, ascorbate, or methyl viologen. No pMMO activity with duroquinol or NADH is observed after solubilization with Triton X-100, Tween 20, zwittergent 3-12, Nonidet-P40, or synperonic [Shiemke 1995]; bacteriohemerythrin (enhances enzyme activity. The maximum activity is observed at a enzyme to bacteriohemerythrin concentration ratio of 4:1) [Chen 2012]; NDH-2 (type 2 NADH:quinone oxidoreductase (NDH-2) is required for activity with reductants NADH or quinol as cofactors, overview) [Ross 2017]
Inhibitors (-) in Methylococcus capsulatus: 2-Heptyl-4-hydroxyquinoline-N-oxide (pMMO, at 0.05 mM) [Zahn 1996]; Acetylene (pMMO) [Zahn 1996]; Cu+ (pMMO) [Zahn 1996]; cysteine (pMMO) [Zahn 1996]; Fe2+ (slightly, membrane-bound enzyme form) [Zahn 1996]; KCN (pMMO) [Zahn 1996]; Myxothiazol (pMMO, suicide substrate) [Zahn 1996]; duroquinol (increasing duroquinol concentration above 70 mM causes almost total inhibition of enzyme activity) [Vasilev 2006]; NaCl (decrease in activity might be due to reduced enzyme solubility with increasing NaCl concentrations) [Vasilev 2006]; propylene oxide (product inhibition at higher concentration) [Vasilev 2006]; copper (copper contents per 100 kDa alphabetagamma protomer of 15-20, eight to ten, two to three and two. Mixture of Cu(I) and Cu(II), copper cluster with a short Cu-Cu distance of 2.51 A that increases to 2.65 A upon chemical reduction with dithionite. The pMMO contains a mononuclear type 2Cu(II) centre and some type of copper cluster) [Rosenzweig 2008]; Fe2+ (0.75 to two iron ions per protomer. Di-iron may be the pMMO active site) [Rosenzweig 2008]; Zinc (site within the membrane that can be occupied by zinc or copper) [Rosenzweig 2008]; Acetylene (is a competitive inhibitor of pMH, interacts with its substrate-binding center) [Gvozdev 2008]; copper (two-coordinate (His2) mononuclear copper site and an anomalous site modeled as a dinuclear copper cluster. The cluster has one Cu ion bound by two His imidazoles and another by an imidazole and amino group of the pmoB N-terminal His) [Himes 2009]; Zinc (a zinc site, probably adventitious, as the crystallization medium requires the metal. Purified pMMO does not contain zinc in the trans-membrane domain) [Himes 2009]; Acetylene (4.3% residual activity at 10% (v/v)) [Shiemke 1995]; cyanide (less than 2% residual activity at 2 mM) [Shiemke 1995]; EDTA (18.1% residual activity at 1.5 mM) [Shiemke 1995]; duroquinone (noncompetitive inhibitor) [Chen 2012]; Acetylene (a suicide inhibitor of pMMO, inactivation of the particulate methane monooxygenase (pMMO): the enzyme oxidizes acetylene to the ketene (C2H2O) intermediate, which then forms an acetylation adduct with the transmembrane PmoC subunit. LC-MS/MS analysis of the peptides derived fromin-gel proteolytic digestion of the protein subunit identifies K196 of PmoC as the site of acetylation. No evidence is obtained for chemical modification of the PmoA or PmoB subunit. The inactivation of pMMO by a single adduct in the transmembrane PmoC domain is intriguing given the complexity of the structural fold of this large membrane-protein complex as well as the complicated roles played by the various metal cofactors in the enzyme catalysis. Computational studies suggest that the entry of hydrophobic substrates to, and migration of products from, the catalytic site of pMMO are controlled tightly within the transmembrane domain) [Pham 2015]
Inhibitors (-) in Methylococcus capsulatus: inhibitor docking study, computational simulation of the structure and mechanism, modeling, overview [Pham 2015]; propyne [Pham 2015]; trifluoropropyne [Pham 2015]; Zn2+ (effects of zinc binding on pMMO in membrane extracts, binding efficiency varies under different consitions, multisite inhibition, detailed overview. Addition of copper to these zinc-loaded membranes results in loss of half the zinc ions) [Sirajuddin 2014]
Ki in Methylococcus capsulatus: inhibition kinetic study [Pham 2015]
Specific activity in Methylococcus capsulatus: 0.011 µmol/min/mg (purified enzyme form pMMO) [Zahn 1996]; 0.0605 µmol/min/mg (whole cells, substrate formate) [Zahn 1996]; 0.053 µmol/min/mg [Basu 2003]; 0.095 µmol/min/mg [Choi 2003]; 0.0177 µmol/min/mg [Lieberman 2003]; 0.034 µmol/min/mg (purified enzyme, substrates propylene and duroquinol) [Kitmitto 2005]; 0.114 µmol/min/mg (membrane-bound enzyme, substrates propylene and duroquinol) [Kitmitto 2005]; 0.23 µmol/min/mg (membrane-bound enzyme, substrates propylene and NADH) [Kitmitto 2005]; optimization of a coupled assay method with propylene as substrate and a duroquinol-based NADH regeneration system [Vasilev 2006]; 0.16 µmol/min/mg (purified enzyme) [Martinho 2007]; 0.016 µmol/min/mg (using propylene as substrate, pH and temperature not specified in the publication) [Culpepper 2012a]; 0.1037 µmol/min/mg (at 45°C and pH 7.0, with NADH as cosubstrate, in the presence of bacteriohemerythrin) [Chen 2012]; 0.1228 µmol/min/mg (at 45°C and pH 7.0, with duroquinol as cosubstrate, in the presence of bacteriohemerythrin) [Chen 2012]
Function in Methylococcus capsulatus: physiological function (particulate methane monooxygenase (pMMO) can activate methane) [Cao 2018]; metabolism (in the initial steps of their metabolic pathway, methanotrophic bacteria oxidize methane to methanol with methane monooxygenases (MMOs) and methanol to formaldehyde with methanol dehydrogenases (MDHs). Membrane-bound particulate MMO (pMMO) and MDH interact to form a metabolic supercomplex, interaction analysis and biolayer interferometry studies demonstrate specific protein-protein interactions between methanol dehydrogenase (MDH) and Methyylococcus capsulatus (Bath) pMMO as well as between MDH and the truncated recombinant periplasmic domains of pMMO (spmoB), kinetics, overview) [Culpepper 2014a]; malfunction (inactivation of the particulate methane monooxygenase (pMMO): the enzyme oxidizes acetylene to the ketene (C2H2O) intermediate, which then forms an acetylation adduct with the transmembrane PmoC subunit. LC-MS/MS analysis of the peptides derived from in-gel proteolytic digestion of the protein subunit identifies K196 of PmoC as the site of acetylation. No evidence is obtained for chemical modification of the PmoA or PmoB subunit. The inactivation of pMMO by a single adduct in the transmembrane PmoC domain is intriguing given the complexity of the structural fold of this large membrane-protein complex as well as the complicated roles played by the various metal cofactors in the enzyme catalysis. Computational studies suggest that the entry of hydrophobic substrates to, and migration of products from, the catalytic site of pMMO are controlled tightly within the transmembrane domain) [Pham 2015]; the enzyme has a dicopper active site, analysis of the resting state and a possible peroxo state of the dicopper active site of pMMO by using combined quantum mechanics and molecular mechanics calculations on the basis of reported X-ray crystal structure, PDB ID 1YEW, of the resting state of pMMO. The pMMO active site is considered to contain two Cu ions with a Cu-Cu distance of about 2.58 A within the pmoB subunit. One copper is coordinated by two histidine imidazoles, and another is chelated by a histidine imidazole and primary amine of an N-terminal histidine. Possible Formation of a Peroxo Species in the Dicopper Site of pMMO, overview [Itoyama 2016]; evolution (methanotrophs produce two genetically unrelated MMOs: soluble MMO (sMMO) expressed by a subset of methanotrophs and membrane-bound, particulate MMO (pMMO) expressed by nearly all methanotrophs. In organisms that have genes for both sMMO and pMMO, expression levels are coupled to intracellular copper levels in a mechanism known as the copper switch, wherein sMMO is produced at low copper concentrations while pMMO expression is mildly upregulated and sMMO expression is downregulated when copper is available) [Ross 2017]

Enzyme: EC 1.14.18.3: methane monooxygenase (particulate).
Class: Oxidoreductases > Acting on paired donors, with incorporation or reduction of molecular oxygen > With another compound as one donor, and incorporation of one atom of oxygen into the other donor
Synonyms: copper-containing membrane monooxygenase, copper-containing membrane-bound monooxygenase, CuMMO, membrane-associated methane monooxygenase, membrane-bound methane monooxygenase, membrane-embedded methane monooxygenase, methane hydroxylase, mMMO, MMO, particulate methane mono-oxygenase, particulate methane monooxygenas, particulate methane monooxygenase, particulate methane monooxygenase A, particulate methane-oxidizing complex, particulate MMO, PMH, pMMO, pMMO hydroxylase, pMMO-H, pMMO1, pMMO2, PmoA, PmoB, sMMO, soluble methane monooxygenase, spmoB
KEGG pathways: Methane metabolism; Microbial metabolism in diverse environments
MetaCyc pathways: methane oxidation to methanol I; methane oxidation to methanol II; nitrite-dependent anaerobic methane oxidation
Protein in Methylococcus capsulatus: studied in [Murrell 2000, Kitmitto 2005, Vasilev 2006, Lieberman 2006, Choi 2005, Balasubramanian 2007, Chan 2008, Yu 2007, Ng 2008, Martinho 2007, Tumanova 2008, Zhang 2009, Gvozdev 2008, Himes 2009, Anthony 2008, Shiemke 1995, Chan 2011, Smith 2011a, Culpepper 2012b, Chen 2012]; Bath; enzyme form pMMO is copper-inducible [Zahn 1996, Nguyen 1998]; Bath [Basu 2003, Choi 2003, Lieberman 2003]; pmoB1 (G1UBD1) [Rosenzweig 2008]; pmoA1 (Q607G3) (beta-subunit) [Culpepper 2012a]; pmoB1 (G1UBD1), pmoA1 (Q607G3) (alpha- and beta-subunits) [Cao 2018, Culpepper 2014a, Pham 2015, Wang 2017a, Itoyama 2016, Culpepper 2014b, Sirajuddin 2014, Liew 2014, Blanchette 2016, Zhang 2017b]; pmoB1 (G1UBD1), pmoA1 (Q607G3) (pmoB1 (G1UBD1), pmoA1 (Q607G3): alpha- and beta-subunits) [Ross 2017, Larsen 2016]

References:
[Murrell 2000] Murrell, J.C.; Gilbert, B.; McDonald, I.R. Molecular biology and regulation of methane monooxygenase (2000), Arch. Microbiol., 173, 325-332.
[Zahn 1996] Zahn, J.A.; DiSpirito, A.A. Membrane-associated methane monooxygenase from Methylococcus capsulatus (Bath) (1996), J. Bacteriol., 178, 1018-1029.
[Nguyen 1998] Nguyen, H.H.T.; Elliott, S.J.; Yip, J.H.K.; Chan, S.I. The particulate methane monooxygenase from Methylococcus capsulatus (Bath) is a novel copper-containing three-subunit enzyme. Isolation and characterization (1998), J. Biol. Chem., 273, 7957-7966.
[Basu 2003] Basu, P.; Katterle, B.; Andersson, K.K.; Dalton, H. The membrane-associated form of methane mono-oxygenase from Methylococcus capsulatus (Bath) is a copper/iron protein (2003), Biochem. J., 369, 417-427.
[Choi 2003] Choi, D.W.; Kunz, R.C.; Boyd, E.S.; Semrau, J.D.; Antholine, W.E.; Han, J.I.; Zahn, J.A.; Boyd, J.M.; de la Mora, A.M.; DiSpirito, A.A. The membrane-associated methane monooxygenase (pMMO) and pMMO-NADH:quinone oxidoreductase complex from Methylococcus capsulatus Bath (2003), J. Bacteriol., 185, 5755-5764.
[Lieberman 2003] Lieberman, R.L.; Shrestha, D.B.; Doan, P.E.; Hoffman, B.M.; Stemmler, T.L.; Rosenzweig, A.C. Purified particulate methane monooxygenase from Methylococcus capsulatus (Bath) is a dimer with both mononuclear copper and a copper-containing cluster (2003), Proc. Natl. Acad. Sci. USA, 100, 3820-3825.
[Kitmitto 2005] Kitmitto, A.; Myronova, N.; Basu, P.; Dalton, H. Characterization and structural analysis of an active particulate methane monooxygenase trimer from Methylococcus capsulatus (Bath) (2005), Biochemistry, 44, 10954-10965.
[Vasilev 2006] Vasilev, V.I.; Tikhonova, T.V.; Gvozdev, R.I.; Tukhvatullin, I.A.; Popov, V.O. Optimization of solubilization and purification procedures for the hydroxylase component of membrane-bound methane monooxygenase from Methylococcus capsulatus strain M (2006), Biochemistry (Moscow), 71, 1329-1335.
[Lieberman 2006] Lieberman, R.L.; Kondapalli, K.C.; Shrestha, D.B.; Hakemian, A.S.; Smith, S.M.; Telser, J.; Kuzelka, J.; Gupta, R.; Borovik, A.S.; Lippard, S.J.; Hoffman, B.M.; Rosenzweig, A.C.; Stemmler, T.L. Characterization of the particulate methane monooxygenase metal centers in multiple redox states by X-ray absorption spectroscopy (2006), Inorg. Chem., 45, 8372-8381.
[Choi 2005] Choi, D.W.; Antholine, W.E.; Do, Y.S.; Semrau, J.D.; Kisting, C.J.; Kunz, R.C.; Campbell, D.; Rao, V.; Hartsel, S.C.; DiSpirito, A.A. Effect of methanobactin on the activity and electron paramagnetic resonance spectra of the membrane-associated methane monooxygenase in Methylococcus capsulatus Bath (2005), Microbiology, 151, 3417-3426.
[Balasubramanian 2007] Balasubramanian, R.; Rosenzweig, A.C. Structural and mechanistic insights into methane oxidation by particulate methane monooxygenase (2007), Acc. Chem. Res., 40, 573-580.
[Chan 2008] Chan, S.I.; Yu, S.S. Controlled oxidation of hydrocarbons by the membrane-bound methane monooxygenase: the case for a tricopper cluster (2008), Acc. Chem. Res., 41, 969-979.
[Yu 2007] Yu, S.S.; Ji, C.Z.; Wu, Y.P.; Lee, T.L.; Lai, C.H.; Lin, S.C.; Yang, Z.L.; Wang, V.C.; Chen, K.H.; Chan, S.I. The C-terminal aqueous-exposed domain of the 45 kDa subunit of the particulate methane monooxygenase in Methylococcus capsulatus (Bath) is a Cu(I) sponge (2007), Biochemistry, 46, 13762-13774.
[Ng 2008] Ng, K.Y.; Tu, L.C.; Wang, Y.S.; Chan, S.I.; Yu, S.S. Probing the hydrophobic pocket of the active site in the particulate methane monooxygenase (pMMO) from Methylococcus capsulatus (Bath) by variable stereoselective alkane hydroxylation and olefin epoxidation (2008), ChemBioChem, 9, 1116-1123.
[Martinho 2007] Martinho, M.; Choi, D.W.; Dispirito, A.A.; Antholine, W.E.; Semrau, J.D.; Muenck, E. Moessbauer studies of the membrane-associated methane monooxygenase from Methylococcus capsulatus Bath: evidence for a diiron center (2007), J. Am. Chem. Soc., 129, 15783-15785.
[Tumanova 2008] Tumanova, L.V.; Tukhvatullin, I.A.; Burbaev, D.S.; Gvozdev, R.I.; Andersson, K.K. The binuclear iron site of membrane-bound methane hydroxylase from Methylococcus capsulatus (strain M) (2008), Russ. J. Bioorg. Chem., 34, 177-185.
[Zhang 2009] Zhang, Y.; Xin, J.; Chen, L.; Xia, C. The methane monooxygenase intrinsic activity of kinds of methanotrophs (2009), Appl. Biochem. Biotechnol., 157, 431-441.
[Rosenzweig 2008] Rosenzweig, A.C. The metal centres of particulate methane mono-oxygenase (2008), Biochem. Soc. Trans., 36, 1134-1137.
[Gvozdev 2008] Gvozdev, R.; Tukhvatullin, I.; Tumanova, L. Purification and properties of membrane-bound methane hydroxylase from Methylococcus capsulatus (Strain M) (2008), Biol. Bull., 35, 161-169.
[Himes 2009] Himes, R.A.; Karlin, K.D. Copper-dioxygen complex mediated C-H bond oxygenation: relevance for particulate methane monooxygenase (pMMO) (2009), Curr. Opin. Chem. Biol., 13, 119-131.
[Anthony 2008] Anthony, C. A tribute to Howard Dalton and methane monooxygenase (2008), Sci. Prog., 91, 401-415.
[Shiemke 1995] Shiemke, A.K.; Cook, S.A.; Miley, T.; Singleton, P. Detergent solubilization of membrane-bound methane monooxygenase requires plastoquinol analogs as electron donors (1995), Arch. Biochem. Biophys., 321, 421-428.
[Chan 2011] Chan, S.I.; Nguyen, H.H.; Chen, K.H.; Yu, S.S. Overexpression and purification of the particulate methane monooxygenase from Methylococcus capsulatus (Bath) (2011), Methods Enzymol., 495, 177-193.
[Smith 2011a] Smith, S.M.; Balasubramanian, R.; Rosenzweig, A.C. Metal reconstitution of particulate methane monooxygenase and heterologous expression of the pmoB subunit (2011), Methods Enzymol., 495, 195-210.
[Culpepper 2012a] Culpepper, M.A.; Rosenzweig, A.C. Architecture and active site of particulate methane monooxygenase (2012), Crit. Rev. Biochem. Mol. Biol., 47, 483-492.
[Culpepper 2012b] Culpepper, M.A.; Cutsail, G.E.; Hoffman, B.M.; Rosenzweig, A.C. Evidence for oxygen binding at the active site of particulate methane monooxygenase (2012), J. Am. Chem. Soc., 134, 7640-7643.
[Chen 2012] Chen, K.H.; Wu, H.H.; Ke, S.F.; Rao, Y.T.; Tu, C.M.; Chen, Y.P.; Kuei, K.H.; Chen, Y.S.; Wang, V.C.; Kao, W.C.; Chan, S.I. Bacteriohemerythrin bolsters the activity of the particulate methane monooxygenase (pMMO) in Methylococcus capsulatus (Bath) (2012), J. Inorg. Biochem., 111, 10-17.
[Cao 2018] Cao, L.; Caldararu, O.; Rosenzweig, A.C.; Ryde, U. Quantum refinement does not support dinuclear copper sites in crystal structures of particulate methane monooxygenase (2018), Angew. Chem. Int. Ed. Engl., 57, 162 -166 .
[Culpepper 2014a] Culpepper, M.A.; Rosenzweig, A.C. Structure and protein-protein interactions of methanol dehydrogenase from Methylococcus capsulatus (Bath) (2014), Biochemistry, 53, 6211-6219 .
[Pham 2015] Pham, M.D.; Lin, Y.P.; Van Vuong, Q.; Nagababu, P.; Chang, B.T.; Ng, K.Y.; Chen, C.H.; Han, C.C.; Chen, C.H.; Li, M.S.; Yu, S.S.; Chan, S.I. Inactivation of the particulate methane monooxygenase (pMMO) in Methylococcus capsulatus (Bath) by acetylene (2015), Biochim. Biophys. Acta, 1854, 1842-1852 .
[Wang 2017a] Wang, V.C.; Maji, S.; Chen, P.P.; Lee, H.K.; Yu, S.S.; Chan, S.I. Alkane oxidation methane monooxygenases, related enzymes, and their biomimetics (2017), Chem. Rev., 117, 8574-8621 .
[Itoyama 2016] Itoyama, S.; Doitomi, K.; Kamachi, T.; Shiota, Y.; Yoshizawa, K. Possible peroxo state of the dicopper site of particulate methane monooxygenase from combined quantum mechanics and molecular mechanics calculations (2016), Inorg. Chem., 55, 2771-2775 .
[Culpepper 2014b] Culpepper, M.A.; Cutsail, G.E.; Gunderson, W.A.; Hoffman, B.M.; Rosenzweig, A.C. Identification of the valence and coordination environment of the particulate methane monooxygenase copper centers by advanced EPR characterization (2014), J. Am. Chem. Soc., 136, 11767-11775 .
[Sirajuddin 2014] Sirajuddin, S.; Barupala, D.; Helling, S.; Marcus, K.; Stemmler, T.L.; Rosenzweig, A.C. Effects of zinc on particulate methane monooxygenase activity and structure (2014), J. Biol. Chem., 289, 21782-21794 .
[Ross 2017] Ross, M.O.; Rosenzweig, A.C. A tale of two methane monooxygenases (2017), J. Biol. Inorg. Chem., 22, 307-319 .
[Liew 2014] Liew, E. Mutagenesis of the hydrocarbon monooxygenase indicates a metal centre in subunit-C, and not subunit-B, is essential for copper-containing membrane monooxygenase activity (2014), Microbiology, 160, 1267-1277 .
[Larsen 2016] Larsen, O.; Karlsen, O.A. Transcriptomic profiling of Methylococcus capsulatus (Bath) during growth with two different methane monooxygenases (2016), MicrobiologyOpen, 5, 254-267 .
[Blanchette 2016] Blanchette, C.D.; Knipe, J.M.; Stolaroff, J.K.; DeOtte, J.R.; Oakdale, J.S.; Maiti, A.; Lenhardt, J.M.; Sirajuddin, S.; Rosenzweig, A.C.; Baker, S.E. Printable enzyme-embedded materials for methane to methanol conversion (2016), Nat. Commun., 7, 11900 .
[Zhang 2017b] Zhang, S.; Karthikeyan, R.; Fernando, S. Low-temperature biological activation of methane structure, function and molecular interactions of soluble and particulate methane monooxygenases (2017), Rev. Environ. Sci. Biotechnol., 16, 611-623 .